SynGO synapse annotation of Opcml
GO-CAM causal activity model. Organism: Rattus norvegicus.
Rationale: Fig. 5. Electron micrographs from adult rat cerebral cortex (Cx, A-C) and hippocampal CA3 region (Hc, D-F) stained for OBCAM. (A-C) Dendritic spines exhibited intense OBCAM immunoreactivity only at postsynaptic sites in the cerebral cortex (A, B). The immunoreactivity was also positive at postsynaptic site on somatic synapses of pyramidal neurons (C). Moderate labeling was also seen within the cytoplasm of dendrites and somata. (D-F) OBCAM immunoreactivity was observed at the postsynaptic sites of dendritic synapses in hippocampal CA3 region (D, E). The immunoreactivity was also positive at the postsynaptic site of somatic synapses (F). Experimental description: "Male Wistar rats were used for these experiments. Rats were housed under standard conditions, in a 12-h light:dark cycle with free access to food and water." monoclonal antibody against OBCAM (clone 8-4A3, dilution 1:500)
Gene products: Opcml

Annotated activities:
1. activity of Opcml [electron microscopy, immunodetection assay: PMID 12617969]
   occurs in: postsynaptic density (part of cerebral cortex) [PMID 12617969]

2. activity of Opcml [electron microscopy, immunodetection assay: PMID 12617969]
   occurs in: postsynaptic density (part of hippocampal formation) [PMID 12617969]